MNXR202216: reaction in the MetaNetX namespace

Reaction: 2 hydrogencarbonate [side 1] + Cs(+) [side 1] + chloride [side 2] = 2 hydrogencarbonate [side 2] + Cs(+) [side 2] + chloride [side 1]
Mass and charge balanced. Transport between compartments.
Compounds:
- hydrogencarbonate (MNXM1094693; chebi:17544), CHO3, charge -1, SMILES [H]OC(=O)[O-]
- Cs(+) (MNXM154954; chebi:49547), Cs, charge 1, SMILES [Cs+]
- chloride (MNXM735978; chebi:17996), Cl, charge -1, SMILES [Cl-]

The same reaction in each source database:
- Rhea 75071: Cs(+)(in) + 2 hydrogencarbonate(in) + chloride(out) = Cs(+)(out) + 2 hydrogencarbonate(out) + chloride(in)
